Isotrifoliin (cpd03340) in ModelSEED biochemistry

formula C21H19O12, charge -1, mass 464.0; SMILES O=c1c(O[C@@H]2O[C@H]([C@H](O)CO)[C@H](O)[C@H]2O)c(-c2ccc(O)c(O)c2)oc2cc([O-])cc(O)c12; InChIKey OPJZLUXFQFQYAI-GNPVFZCLSA-M

Synonyms: 2-(3,4-Dihidroxyphenyl)-3-(beta-D-glucofuranosyloxy)-5,7-dihydroxy- 4H-1-benzopyran-4-one; 2-(3,4-Dihidroxyphenyl)-3-(beta-D-glucofuranosyloxy)-5,7-dihydroxy-4H-1-benzopyran-4-one; Isoquercitrin; Quercetin 3-O-glucoside; quercetin 3'-O-glucoside

KEGG C05623; MetaCyc CPD-11684

Formed in:
- UDP-glucose + Quercetin => UDP + 2 H+ + Isotrifoliin (rxn01557, EC 2.4.1.91)
- Quercetin + UDP-GLUCOSE => UDP + 2 H+ + Isotrifoliin (rxn21123)
Consumed in:
- UDP-L-rhamnose + Isotrifoliin <=> UDP + H+ + Rutin (rxn03351, EC 2.4.1.159)
- Malonyl-CoA + Isotrifoliin <=> CoA + Quercetin 3-O-malonylglucoside (rxn04612, EC 2.3.1.116)
- UDP-glucose + Isotrifoliin <=> UDP + H+ + QUOSP (rxn04627, EC 2.4.1.239)
- UDP-xylose + Isotrifoliin <=> UDP + H+ + Quercetin 3-O-[beta-D-xylosyl-(1->2)-beta-D-glucoside] (rxn04629, EC 2.4.2.35)